conserved hypothetical protein (PA3179); also called yciL

Organism: Pseudomonas aeruginosa PAO1
Location: Cytoplasmic
General function: pseudouridine synthesis, RNA modification
Specific function: RNA binding, pseudouridine synthase activity, intramolecular transferase activity

Gene Ontology:
Function: RNA binding; pseudouridine synthase activity; intramolecular transferase activity
Process: pseudouridine synthesis; RNA modification